pcdh15a (ZFIN:ZDB-GENE-030616-3)
GO-CAM causal activity model. Organism: Danio rerio.

Annotated activities:
- pcdh15a acts causally upstream of or within hair cell differentiation [mutant phenotype: PMID 10526320]
- pcdh15a acts causally upstream of or within sensory organ development [mutant phenotype: PMID 15634702]
- pcdh15a acts causally upstream of or within detection of mechanical stimulus involved in sensory perception of sound [genetic interaction: PMID 25114259]
- pcdh15a acts causally upstream of or within cilium assembly [mutant phenotype: PMID 28883094]
- pcdh15a acts causally upstream of or within detection of mechanical stimulus involved in sensory perception [mutant phenotype: PMID 9491988]
- pcdh15a acts causally upstream of or within endocytosis [mutant phenotype: PMID 10526320]
Other statements:
- pcdh15a (located in membrane) [sequence similarity: PMID 15634702]